3-phenylpropanamide + H2O = 3-phenylpropanoate + NH4(+)
Rhea reaction RHEA:87067

Left side:
- 3-phenylpropanamide [3-phenylpropionamide]: CHEBI:747461; formula C9H11NO, charge 0
- H2O [water]: CHEBI:15377; formula H2O, charge 0; SMILES O
Right side:
- 3-phenylpropanoate [3-phenylpropionate]: CHEBI:51057; formula C9H9O2, charge -1; SMILES O=C([O-])CCc1ccccc1
- NH4(+) [ammonium]: CHEBI:28938; formula H4N, charge 1; SMILES [NH4+]
Status: approved, chemically balanced.
Specific form of: a monocarboxylic acid amide + H2O = a monocarboxylate + NH4(+) (RHEA:12020)

Literature: PMID:11453462
